Reaction: UDP + 2 H(+) + an anthocyanidin 3,5-di-O-beta-D-glucoside = UDP-alpha-D-glucose + an anthocyanidin 3-O-beta-D-glucoside
Mass and charge balanced.
Compounds:
- UDP (MNXM1102128; chebi:58223), C9H11N2O12P2, charge -3, SMILES O=C1C=CN([C@@H]2O[C@H](COP(=O)([O-])OP(=O)([O-])[O-])[C@@H](O)[C@H]2O)C(=O)N1
- H(+) (MNXM1; mnx:PROTON), H, charge 1, SMILES [H+]
- an anthocyanidin 3,5-di-O-beta-D-glucoside (MNXM739552; chebi:57503), C27H28O15*2, charge 0, SMILES [*]C1=CC(C2=[O+]C3=C(C=C2O[C@@H]2O[C@H](CO)[C@@H](O)[C@H](O)[C@H]2O)C(O[C@@H]2O[C@H](CO)[C@@H](O)[C@H](O)[C@H]2O)=CC([O-])=C3)=CC([*])=C1O
- UDP-alpha-D-glucose (MNXM1364019; chebi:58885), C15H22N2O17P2, charge -2, SMILES O=C1C=CN([C@@H]2O[C@H](COP(=O)([O-])OP(=O)([O-])O[C@H]3O[C@H](CO)[C@@H](O)[C@H](O)[C@H]3O)[C@@H](O)[C@H]2O)C(=O)N1
- an anthocyanidin 3-O-beta-D-glucoside (MNXM738235; chebi:16307), C21H19O10*2, charge 1, SMILES [*]C1=CC(C2=[O+]C3=C(C=C2O[C@@H]2O[C@H](CO)[C@@H](O)[C@H](O)[C@H]2O)C(O)=CC(O)=C3)=CC([*])=C1O

The same reaction in each source database:
- KEGG: UDP-glucose + Anthocyanidin 3-O-beta-D-glucoside <=> UDP + Anthocyanidin-3,5-diglucoside
- Rhea: an anthocyanidin 3-O-beta-D-glucoside + UDP-alpha-D-glucose = an anthocyanidin 3,5-di-O-beta-D-glucoside + UDP + 2 H(+)

Names: UDP-alpha-D-glucose:anthocyanidin-3-O-beta-D-glucoside 5-O-glucosyltransferase; anthocyanidin 3-O-glucoside 5-O-glucosyltransferase
EC numbers: 2.4.1.298 (anthocyanidin 3-O-glucoside 5-O-glucosyltransferase)
Source identifiers: KEGG R10262, Rhea 35423
MetaNetX MNXR143694
